Dextormethorphan (DEX) liver model (SBML model, repository matthiaskoenig/sbmlutils)

Dextormethorphan (DEX) liver model
DEX can be taken up by the liver and be converted to DOR via CYP2D6. This reaction can be inhibited by substances such as quinidine. Within the liver part of the DEX can be metabolized via CYP3A4 mediated first-pass metabolism (the metabolic product of the reaction MEM is not part of the model), resulting in a reduced bioavailability of DEX.
The content of this model has been carefully created in a manual research effort. This file has been created by Matthias König using sbmlutils. For questions contact [e-mail removed].
Copyright © 2021 Matthias König.
This work is licensed under a Creative Commons Attribution 4.0 International License.
Redistribution and use of any part of this model, with or without modification, are permitted provided that the following conditions are met:
Redistributions of this SBML file must retain the above copyright notice, this list of conditions and the following disclaimer.
Redistributions in a different form must reproduce the above copyright notice, this list of conditions and the following disclaimer in the documentation and/or other materials provided with the distribution.

Compartments: plasma (size 4) NCIT:C13356, BTO:0000131; liver (size 1.5) FMA:7197, BTO:0000759; plasma membrane (size nan) NCIT:C13735, FMA:63841

Species
- dextormethorphan (plasma): symbol dex_ext; in plasma; initial 0; CHEBI:4470; NCIT:C62022
- dextrorphan (plasma): symbol dor_ext; in plasma; initial 0; CHEBI:29133; NCIT:C171857
- quinidine: symbol qui_ext; in plasma; initial 0; fixed; CHEBI:28593; NCIT:C793
- dextormethorphan (liver): symbol dex; in liver; initial 0; CHEBI:4470; NCIT:C62022
- dextrorphan (liver): symbol dor; in liver; initial 0; CHEBI:29133; NCIT:C171857

Reactions
1. DEX CYP2D6 (biochemical reaction): dextormethorphan (liver) => dextrorphan (liver)
   modifier: quinidine
   rate = DEXCYP2D6_Vmax * Vli * cyp2d6_activity / (1 + qui_ext / DEXCYP2D6_Ki_qui) * dex / (DEXCYP2D6_Km_dex + dex)
2. DEX DEXCYP3A4 2 (biochemical reaction): dextormethorphan (liver) => dextrorphan (liver)
   rate = DEXCYP3A4_Vmax_dor * Vli * DEXCYP3A4_activity * dex / (DEXCYP3A4_Km_dex_dor + dex)
   2021-09-08|janekg: CYP3A4 mediated conversion of DEX to DOR normally accounting for a low percentage of CYP3A4 conversion.
3. DEX CYP3A4 (biochemical reaction): dextormethorphan (liver) => (nothing)
   rate = DEXCYP3A4_Vmax * DEXCYP3A4_activity * Vli * dex / (DEXCYP3A4_Km_dex + dex)
   CYP3A4 mediated conversion of DEX is responsible for the first-pass metabolism of DEX to MEM/MM3.
4. DEX import: dextormethorphan (plasma) => dextormethorphan (liver)
   rate = DEXCYP2D6_Vmax * DEXIM_f * Vli * dex_ext / (DEXIM_Km_dex + dex_ext)
5. DOR export: dextrorphan (liver) => dextrorphan (plasma)
   rate = DEXCYP2D6_Vmax * DOREX_f * Vli * dor / (DOREX_Km_dor + dor)

Rules and equations
- cyp2d6_activity1 = {cyp2d6_ac if cyp2d6_allele1 = -1; cyp2d6_a0 if cyp2d6_allele1 = 0; cyp2d6_a1 if cyp2d6_allele1 = 1; cyp2d6_a2 if cyp2d6_allele1 = 2; cyp2d6_a3 if cyp2d6_allele1 = 3; cyp2d6_a4 if cyp2d6_allele1 = 4; cyp2d6_a5 if cyp2d6_allele1 = 5; cyp2d6_a6 if cyp2d6_allele1 = 6; cyp2d6_a7 if cyp2d6_allele1 = 7; cyp2d6_a8 if cyp2d6_allele1 = 8; cyp2d6_a9 if cyp2d6_allele1 = 9; cyp2d6_a10 if cyp2d6_allele1 = 10; cyp2d6_a11 if cyp2d6_allele1 = 11; cyp2d6_a12 if cyp2d6_allele1 = 12; cyp2d6_a13 if cyp2d6_allele1 = 13; cyp2d6_a14 if cyp2d6_allele1 = 14; cyp2d6_a15 if cyp2d6_allele1 = 15; cyp2d6_a16 if cyp2d6_allele1 = 16; cyp2d6_a17 if cyp2d6_allele1 = 17; cyp2d6_a18 if cyp2d6_allele1 = 18; cyp2d6_a19 if cyp2d6_allele1 = 19; cyp2d6_a20 if cyp2d6_allele1 = 20; cyp2d6_a21 if cyp2d6_allele1 = 21; cyp2d6_a22 if cyp2d6_allele1 = 22; cyp2d6_a23 if cyp2d6_allele1 = 23; cyp2d6_a24 if cyp2d6_allele1 = 24; cyp2d6_a25 if cyp2d6_allele1 = 25; cyp2d6_a26 if cyp2d6_allele1 = 26; cyp2d6_a27 if cyp2d6_allele1 = 27; cyp2d6_a28 if cyp2d6_allele1 = 28; cyp2d6_a29 if cyp2d6_allele1 = 29; cyp2d6_a30 if cyp2d6_allele1 = 30; cyp2d6_a31 if cyp2d6_allele1 = 31; cyp2d6_a32 if cyp2d6_allele1 = 32; cyp2d6_a33 if cyp2d6_allele1 = 33; cyp2d6_a34 if cyp2d6_allele1 = 34; cyp2d6_a35 if cyp2d6_allele1 = 35; cyp2d6_a36 if cyp2d6_allele1 = 36; cyp2d6_a37 if cyp2d6_allele1 = 37; cyp2d6_a38 if cyp2d6_allele1 = 38; cyp2d6_a39 if cyp2d6_allele1 = 39; cyp2d6_a40 if cyp2d6_allele1 = 40; cyp2d6_a41 if cyp2d6_allele1 = 41; cyp2d6_a42 if cyp2d6_allele1 = 42; cyp2d6_a43 if cyp2d6_allele1 = 43; cyp2d6_a44 if cyp2d6_allele1 = 44; cyp2d6_a45 if cyp2d6_allele1 = 45; cyp2d6_a46 if cyp2d6_allele1 = 46; cyp2d6_a47 if cyp2d6_allele1 = 47; cyp2d6_a48 if cyp2d6_allele1 = 48; cyp2d6_a49 if cyp2d6_allele1 = 49; cyp2d6_a50 if cyp2d6_allele1 = 50; cyp2d6_a51 if cyp2d6_allele1 = 51; cyp2d6_a52 if cyp2d6_allele1 = 52; cyp2d6_a53 if cyp2d6_allele1 = 53; cyp2d6_a54 if cyp2d6_allele1 = 54; cyp2d6_a55 if cyp2d6_allele1 = 55; cyp2d6_a56 if cyp2d6_allele1 = 56; cyp2d6_a57 if cyp2d6_allele1 = 57; cyp2d6_a58 if cyp2d6_allele1 = 58; cyp2d6_a59 if cyp2d6_allele1 = 59; cyp2d6_a60 if cyp2d6_allele1 = 60; cyp2d6_a61 if cyp2d6_allele1 = 61; cyp2d6_a62 if cyp2d6_allele1 = 62; cyp2d6_a63 if cyp2d6_allele1 = 63; cyp2d6_a64 if cyp2d6_allele1 = 64; cyp2d6_a65 if cyp2d6_allele1 = 65; cyp2d6_a66 if cyp2d6_allele1 = 66; cyp2d6_a67 if cyp2d6_allele1 = 67; cyp2d6_a68 if cyp2d6_allele1 = 68; cyp2d6_a69 if cyp2d6_allele1 = 69; cyp2d6_a70 if cyp2d6_allele1 = 70; cyp2d6_a71 if cyp2d6_allele1 = 71; cyp2d6_a72 if cyp2d6_allele1 = 72; cyp2d6_a73 if cyp2d6_allele1 = 73; cyp2d6_a74 if cyp2d6_allele1 = 74; cyp2d6_a75 if cyp2d6_allele1 = 75; cyp2d6_a76 if cyp2d6_allele1 = 76; cyp2d6_a77 if cyp2d6_allele1 = 77; cyp2d6_a78 if cyp2d6_allele1 = 78; cyp2d6_a79 if cyp2d6_allele1 = 79; cyp2d6_a80 if cyp2d6_allele1 = 80; cyp2d6_a81 if cyp2d6_allele1 = 81; cyp2d6_a82 if cyp2d6_allele1 = 82; cyp2d6_a83 if cyp2d6_allele1 = 83; cyp2d6_a84 if cyp2d6_allele1 = 84; otherwise cyp2d6_ac}
- cyp2d6_activity2 = {cyp2d6_ac if cyp2d6_allele2 = -1; cyp2d6_a0 if cyp2d6_allele2 = 0; cyp2d6_a1 if cyp2d6_allele2 = 1; cyp2d6_a2 if cyp2d6_allele2 = 2; cyp2d6_a3 if cyp2d6_allele2 = 3; cyp2d6_a4 if cyp2d6_allele2 = 4; cyp2d6_a5 if cyp2d6_allele2 = 5; cyp2d6_a6 if cyp2d6_allele2 = 6; cyp2d6_a7 if cyp2d6_allele2 = 7; cyp2d6_a8 if cyp2d6_allele2 = 8; cyp2d6_a9 if cyp2d6_allele2 = 9; cyp2d6_a10 if cyp2d6_allele2 = 10; cyp2d6_a11 if cyp2d6_allele2 = 11; cyp2d6_a12 if cyp2d6_allele2 = 12; cyp2d6_a13 if cyp2d6_allele2 = 13; cyp2d6_a14 if cyp2d6_allele2 = 14; cyp2d6_a15 if cyp2d6_allele2 = 15; cyp2d6_a16 if cyp2d6_allele2 = 16; cyp2d6_a17 if cyp2d6_allele2 = 17; cyp2d6_a18 if cyp2d6_allele2 = 18; cyp2d6_a19 if cyp2d6_allele2 = 19; cyp2d6_a20 if cyp2d6_allele2 = 20; cyp2d6_a21 if cyp2d6_allele2 = 21; cyp2d6_a22 if cyp2d6_allele2 = 22; cyp2d6_a23 if cyp2d6_allele2 = 23; cyp2d6_a24 if cyp2d6_allele2 = 24; cyp2d6_a25 if cyp2d6_allele2 = 25; cyp2d6_a26 if cyp2d6_allele2 = 26; cyp2d6_a27 if cyp2d6_allele2 = 27; cyp2d6_a28 if cyp2d6_allele2 = 28; cyp2d6_a29 if cyp2d6_allele2 = 29; cyp2d6_a30 if cyp2d6_allele2 = 30; cyp2d6_a31 if cyp2d6_allele2 = 31; cyp2d6_a32 if cyp2d6_allele2 = 32; cyp2d6_a33 if cyp2d6_allele2 = 33; cyp2d6_a34 if cyp2d6_allele2 = 34; cyp2d6_a35 if cyp2d6_allele2 = 35; cyp2d6_a36 if cyp2d6_allele2 = 36; cyp2d6_a37 if cyp2d6_allele2 = 37; cyp2d6_a38 if cyp2d6_allele2 = 38; cyp2d6_a39 if cyp2d6_allele2 = 39; cyp2d6_a40 if cyp2d6_allele2 = 40; cyp2d6_a41 if cyp2d6_allele2 = 41; cyp2d6_a42 if cyp2d6_allele2 = 42; cyp2d6_a43 if cyp2d6_allele2 = 43; cyp2d6_a44 if cyp2d6_allele2 = 44; cyp2d6_a45 if cyp2d6_allele2 = 45; cyp2d6_a46 if cyp2d6_allele2 = 46; cyp2d6_a47 if cyp2d6_allele2 = 47; cyp2d6_a48 if cyp2d6_allele2 = 48; cyp2d6_a49 if cyp2d6_allele2 = 49; cyp2d6_a50 if cyp2d6_allele2 = 50; cyp2d6_a51 if cyp2d6_allele2 = 51; cyp2d6_a52 if cyp2d6_allele2 = 52; cyp2d6_a53 if cyp2d6_allele2 = 53; cyp2d6_a54 if cyp2d6_allele2 = 54; cyp2d6_a55 if cyp2d6_allele2 = 55; cyp2d6_a56 if cyp2d6_allele2 = 56; cyp2d6_a57 if cyp2d6_allele2 = 57; cyp2d6_a58 if cyp2d6_allele2 = 58; cyp2d6_a59 if cyp2d6_allele2 = 59; cyp2d6_a60 if cyp2d6_allele2 = 60; cyp2d6_a61 if cyp2d6_allele2 = 61; cyp2d6_a62 if cyp2d6_allele2 = 62; cyp2d6_a63 if cyp2d6_allele2 = 63; cyp2d6_a64 if cyp2d6_allele2 = 64; cyp2d6_a65 if cyp2d6_allele2 = 65; cyp2d6_a66 if cyp2d6_allele2 = 66; cyp2d6_a67 if cyp2d6_allele2 = 67; cyp2d6_a68 if cyp2d6_allele2 = 68; cyp2d6_a69 if cyp2d6_allele2 = 69; cyp2d6_a70 if cyp2d6_allele2 = 70; cyp2d6_a71 if cyp2d6_allele2 = 71; cyp2d6_a72 if cyp2d6_allele2 = 72; cyp2d6_a73 if cyp2d6_allele2 = 73; cyp2d6_a74 if cyp2d6_allele2 = 74; cyp2d6_a75 if cyp2d6_allele2 = 75; cyp2d6_a76 if cyp2d6_allele2 = 76; cyp2d6_a77 if cyp2d6_allele2 = 77; cyp2d6_a78 if cyp2d6_allele2 = 78; cyp2d6_a79 if cyp2d6_allele2 = 79; cyp2d6_a80 if cyp2d6_allele2 = 80; cyp2d6_a81 if cyp2d6_allele2 = 81; cyp2d6_a82 if cyp2d6_allele2 = 82; cyp2d6_a83 if cyp2d6_allele2 = 83; cyp2d6_a84 if cyp2d6_allele2 = 84; otherwise cyp2d6_ac}
- cyp2d6_activity = cyp2d6_activity1 + cyp2d6_activity2

Parameters
cyp2d6_a0 (*1 activity) = 1; cyp2d6_a1 (*10 activity) = 0.25; cyp2d6_a2 (*100 activity) = 0; cyp2d6_a3 (*101 activity) = 0; cyp2d6_a4 (*10x2 activity) = 0.5; cyp2d6_a5 (*11 activity) = 0; cyp2d6_a6 (*114 activity) = 0; cyp2d6_a7 (*12 activity) = 0; cyp2d6_a8 (*120 activity) = 0; cyp2d6_a9 (*124 activity) = 0; cyp2d6_a10 (*129 activity) = 0; cyp2d6_a11 (*13 activity) = 0
cyp2d6_a12 (*14 activity) = 0.5; cyp2d6_a13 (*15 activity) = 0; cyp2d6_a14 (*17 activity) = 0.5; cyp2d6_a15 (*17x2 activity) = 1; cyp2d6_a16 (*18 activity) = 0; cyp2d6_a17 (*19 activity) = 0; cyp2d6_a18 (*1x2 activity) = 2; cyp2d6_a19 (*1x3 activity) = 3; cyp2d6_a20 (*1x4 activity) = 4; cyp2d6_a21 (*1x5 activity) = 5; cyp2d6_a22 (*1x6 activity) = 6; cyp2d6_a23 (*2 activity) = 1
cyp2d6_a24 (*20 activity) = 0; cyp2d6_a25 (*21 activity) = 0; cyp2d6_a26 (*27 activity) = 1; cyp2d6_a27 (*29 activity) = 0.5; cyp2d6_a28 (*29x2 activity) = 1; cyp2d6_a29 (*2x2 activity) = 2; cyp2d6_a30 (*2x3 activity) = 3; cyp2d6_a31 (*2x4 activity) = 4; cyp2d6_a32 (*2x5 activity) = 5; cyp2d6_a33 (*2x6 activity) = 6; cyp2d6_a34 (*3 activity) = 0; cyp2d6_a35 (*31 activity) = 0
cyp2d6_a36 (*33 activity) = 1; cyp2d6_a37 (*34 activity) = 1; cyp2d6_a38 (*35 activity) = 1; cyp2d6_a39 (*35x2 activity) = 2; cyp2d6_a40 (*36 activity) = 0; cyp2d6_a41 (*36x2 activity) = 0; cyp2d6_a42 (*38 activity) = 0; cyp2d6_a43 (*39 activity) = 1; cyp2d6_a44 (*3x2 activity) = 0; cyp2d6_a45 (*4 activity) = 0; cyp2d6_a46 (*40 activity) = 0; cyp2d6_a47 (*41 activity) = 0.5
cyp2d6_a48 (*41x2 activity) = 1; cyp2d6_a49 (*41x3 activity) = 1.5; cyp2d6_a50 (*42 activity) = 0; cyp2d6_a51 (*44 activity) = 0; cyp2d6_a52 (*45 activity) = 1; cyp2d6_a53 (*45x2 activity) = 2; cyp2d6_a54 (*46 activity) = 1; cyp2d6_a55 (*47 activity) = 0; cyp2d6_a56 (*48 activity) = 1; cyp2d6_a57 (*49 activity) = 0.5; cyp2d6_a58 (*4x2 activity) = 0; cyp2d6_a59 (*4x3 activity) = 0
cyp2d6_a60 (*4x4 activity) = 0; cyp2d6_a61 (*4x5 activity) = 0; cyp2d6_a62 (*5 activity) = 0; cyp2d6_a63 (*50 activity) = 0.5; cyp2d6_a64 (*51 activity) = 0; cyp2d6_a65 (*53 activity) = 1; cyp2d6_a66 (*54 activity) = 0.5; cyp2d6_a67 (*55 activity) = 0.5; cyp2d6_a68 (*56 activity) = 0; cyp2d6_a69 (*57 activity) = 0; cyp2d6_a70 (*59 activity) = 0.5; cyp2d6_a71 (*6 activity) = 0
cyp2d6_a72 (*60 activity) = 0; cyp2d6_a73 (*62 activity) = 0; cyp2d6_a74 (*68 activity) = 0; cyp2d6_a75 (*69 activity) = 0; cyp2d6_a76 (*6x2 activity) = 0; cyp2d6_a77 (*7 activity) = 0; cyp2d6_a78 (*8 activity) = 0; cyp2d6_a79 (*81 activity) = 0; cyp2d6_a80 (*9 activity) = 0.5; cyp2d6_a81 (*92 activity) = 0; cyp2d6_a82 (*96 activity) = 0; cyp2d6_a83 (*99 activity) = 0
cyp2d6_a84 (*9x2 activity) = 1; cyp2d6_ac (custom allele activity) = 1; cyp2d6_allele1 (allele 1) = 0; cyp2d6_allele2 (allele 2) = 0; DEXCYP3A4_Vmax (DEX CYP3A4 Vmax) = 1 mmole/min/liter; DEXCYP3A4_Km_dex (DEX CYP3A4 Km) = 0.286 mmole/liter; DEXCYP3A4_Km_dex_dor (DEX CYP3A4 Km of minor pathway for DOR formation.) = 0.157 mmole/liter; DEXCYP3A4_Vmax_dor (DEX CYP3A4 Vmax minor pathway for DOR formation.) = 1 mmole/min/liter; DEXCYP2D6_Vmax (DEX CYP2D6 Vmax) = 1 mmole/min/liter; DEXCYP2D6_Km_dex (DEX CYP2D6 Km) = 0.00389 mmole/liter; DEXCYP2D6_Ki_qui (DEX CYP2D6 Ki quinidine) = 0.0001 mmole/liter; DEXCYP3A4_activity (scaling factor CYP3A4 activity) = 1
DEXIM_f (scaling factor of DEX import) = 100; DEXIM_Km_dex (Km DEX import) = 0.1 mmole/liter; DOREX_f (scaling factor of DOR export) = 100; DOREX_Km_dor (Km DOR export) = 0.1 mmole/liter